Thiamine diphosphate biosynthesis in Methanococcus vannielii (strain ATCC 35089 / DSM 1224 / JCM 13029 / OCM 148 / SB)

Class: Cofactor biosynthesis

Member: Thiamine thiazole synthase, gene thi4 (Mevan_0663), UniProt A6UPZ7, EC 2.4.2.59
  hydrogen sulfide + glycine + NAD(+) = ADP-5-ethyl-4-methylthiazole-2-carboxylate + nicotinamide + 3 H2O + H(+) [RHEA:55704]
  Cofactors: Fe(2+)
  Function: Involved in the biosynthesis of the thiazole moiety of thiamine. Catalyzes the conversion of NAD and glycine to adenosine diphosphate 5-(2-hydroxyethyl)-4-methylthiazole-2-carboxylate (ADT), an adenylated thiazole intermediate, using free sulfide as a source of sulfur.
  Evidence for the pathway: by sequence model
Member: Phosphomethylpyrimidine synthase, gene thiC (Mevan_1189), UniProt A6URG5, EC 4.1.99.17
  5-amino-1-(5-phospho-beta-D-ribosyl)imidazole + S-adenosyl-L-methionine = 4-amino-2-methyl-5-(phosphooxymethyl)pyrimidine + CO + 5'-deoxyadenosine + formate + L-methionine + 3 H(+) [RHEA:24840]
  Cofactors: [4Fe-4S] cluster
  Function: Catalyzes the synthesis of the hydroxymethylpyrimidine phosphate (HMP-P) moiety of thiamine from aminoimidazole ribotide (AIR) in a radical S-adenosyl-L-methionine (SAM)-dependent reaction.
  Evidence for the pathway: by sequence model

Sub-pathway: 4-methyl-5-(2-phosphoethyl)-thiazole from 5-(2-hydroxyethyl)-4-methylthiazole
Step 1 of 1: Hydroxyethylthiazole kinase, gene thiM (Mevan_0460), UniProt A6UPE5, EC 2.7.1.50
  5-(2-hydroxyethyl)-4-methylthiazole + ATP = 4-methyl-5-(2-phosphooxyethyl)-thiazole + ADP + H(+) [RHEA:24212]
  Cofactors: Mg(2+)
  Function: Catalyzes the phosphorylation of the hydroxyl group of 4-methyl-5-beta-hydroxyethylthiazole (THZ).
  Evidence for the pathway: by sequence model

Sub-pathway: thiamine phosphate from 4-amino-2-methyl-5-diphosphomethylpyrimidine and 4-methyl-5-(2-phosphoethyl)-thiazole
Step 1 of 1: Thiamine-phosphate synthase, gene thiE (Mevan_0461), UniProt A6UPE6, EC 2.5.1.3
  2-[(2R,5Z)-2-carboxy-4-methylthiazol-5(2H)-ylidene]ethyl phosphate + 4-amino-2-methyl-5-(diphosphooxymethyl)pyrimidine + 2 H(+) = thiamine phosphate + CO2 + diphosphate [RHEA:47844]
  2-(2-carboxy-4-methylthiazol-5-yl)ethyl phosphate + 4-amino-2-methyl-5-(diphosphooxymethyl)pyrimidine + 2 H(+) = thiamine phosphate + CO2 + diphosphate [RHEA:47848]
  4-methyl-5-(2-phosphooxyethyl)-thiazole + 4-amino-2-methyl-5-(diphosphooxymethyl)pyrimidine + H(+) = thiamine phosphate + diphosphate [RHEA:22328]
  Cofactors: Mg(2+)
  Evidence for the pathway: by sequence model
